EC 3.6.4.B8: clamp-loader complex (BRENDA) (part 2 of 2)
Reaction: ATP + H2O = ADP + phosphate

Protein in Thermococcus kodakarensis: studied in [Pan 2013]
Natural substrates and products in Thermococcus kodakarensis: ATP + H2O -> ADP + phosphate [Pan 2013]
Metals and ions in Thermococcus kodakarensis: Mg2+ (required) [Pan 2013]
Function in Thermococcus kodakarensis: evolution (most archaeal genomes also encode two RFC homologs, designated the RFC large (RFC-L) and small (RFC-S) subunits, that assemble to form a pentameric complex that contains one RFC-L and four RFC-S subunits) [Pan 2013]; physiological function (proliferating cell nuclear antigen (PCNA) monomers assemble to form a ring-shaped clamp complex that encircles duplex DNA. PCNA binding to other proteins tethers them to the DNA providing contacts and interactions for many other enzymes essential for DNA metabolic processes. The PCNA clamp does not assemble autonomously but is loaded onto DNA by the replication factor C (RFC) clamp loader complex. RFC recognizes the 3' end of a single-strand/duplex DNA (primer-template) junction and uses the energy of ATP hydrolysis to assemble the PCNA ring around the primer. Primer extension by PolB is completely dependent on the presence of RFC plus either PCNA1 or PCNA2, and the rate of DNA synthesis increases when the PCNA1 or PCNA2 concentration is increased) [Pan 2013]
Subunits in Thermococcus kodakarensis: pentamer (1 * 58100, subunit RFC-L, + 4 * 37200, subunit RFC-S, SDS-PAGE) [Pan 2013]
Molecular weight in Thermococcus kodakarensis: 37200 Da (1 * 58100, subunit RFC-L, + 4 * 37200, subunit RFC-S, SDS-PAGE) [Pan 2013]; 58100 Da (1 * 58100, subunit RFC-L, + 4 * 37200, subunit RFC-S, SDS-PAGE) [Pan 2013]; 203000 Da (light scattering) [Pan 2013]; 208000 Da (gel filtration) [Pan 2013]
pH optimum in Thermococcus kodakarensis: 8 (assay at) [Pan 2013]
Temperature optimum in Thermococcus kodakarensis: 70 °C (assay at) [Pan 2013]
Names used in Thermococcus kodakarensis: replication factor C [Pan 2013]; RFC [Pan 2013]; RFC complex [Pan 2013]

Protein in Archaeoglobus fulgidus: rfcS (O28219), rfcL (O29072) (O28219: Replication factor C small subunit, O29072: Replication factor C large subunit) [Seybert 2006]
Substrates and products in Archaeoglobus fulgidus: ATP + H2O -> ADP + phosphate [Seybert 2006]
KM in Archaeoglobus fulgidus: for ATP (Km-values of mutant replication factor C complexes in the presence of DNA and Proliferating-Cell-Nuclear-Antigen (PCNA)) [Seybert 2006]; 0.025 mM for ATP (wild-type enzyme, in the presence of DNA and Proliferating-Cell-Nuclear-Antigen (PCNA), pH and temperature not specified in the publication) [Seybert 2006]
kcat in Archaeoglobus fulgidus: for ATP (turnover numbers of mutant replication factor C complexes in the presence of DNA and Proliferating-Cell-Nuclear-Antigen (PCNA)) [Seybert 2006]; 1.7 s-1 for ATP (wild-type enzyme, in the presence of DNA and Proliferating-Cell-Nuclear-Antigen (PCNA), pH and temperature not specified in the publication) [Seybert 2006]
Variants in Archaeoglobus fulgidus: mutation of the proposed arginine finger in the small subunits results in a complex that can still bind ATP but has impaired clamp-loading activity [Seybert 2006]
Subunits in Archaeoglobus fulgidus: oligomer (communication between subunits in the RFC holoenzyme is investigated. The small subunit alone forms a hexameric ring that is six-fold symmetric in the absence of ATP. This symmetry is broken when the nucleotide is bound to the complex. The large conformational change observed may relate to the opening of PCNA rings that is required for them to be loaded onto DNA substrates) [Seybert 2006]
Crystal structure in Archaeoglobus fulgidus: crystal structure of replication factor C domains 1 and 2 at 2.1 A, crystal structure of replication factor C ADPNP complex at 3.5 A and at 4.0 A, hanging drop vapour diffusion method [Seybert 2006]
Names used in Archaeoglobus fulgidus: replication factor C [Seybert 2006]

Protein in Saccharolobus solfataricus P2: rfcS (Q9UXF5), rfcL (Q9UXF6) (Q9UXF5: Replication factor C small subunit, Q9UXF6: Replication factor C large subunit) [Pisani 2000]; rfcS (Q9UXF5), rfcL (Q9UXF6) (rfcS (Q9UXF5): small subunit; rfcL (Q9UXF6): large subunit) [Xing 2014]
Natural substrates and products in Saccharolobus solfataricus P2: ATP + H2O -> ADP + phosphate [Pisani 2000, Xing 2014]
Substrates and products in Saccharolobus solfataricus P2: ATP + H2O -> ADP + phosphate (ATPase activity is activated by primed DNA templates, such as poly(dA)-oligo(dT). The SsoRFC-complex binds poly(dA)-oligo(dT), but not the unprimed homopolymer) [Pisani 2000]; the enzyme stimulates the synthetic activity of Sulfolobus solfataricus B1-type DNA polymerase in reactions containing primed M13mp18 DNA, ATP, and either of the two poliferating cell nuclear antigen-like processivity factors of Sulfolobus solfataricus (039p and 048p) [Pisani 2000]

Protein in Methanosarcina acetivorans DSM 2834: rfcS (Q8TSX5), MA_0140 (Q8TUC8), rfcL (Q8TPU4) (Q8TSX5: Replication factor C small subunit, Q8TUC8: Replication factor C subunit, Q8TPU4: Replication factor C large subunit) [Chen 2009]; rfcS (Q8TSX5), MA_0140 (Q8TUC8), rfcL (Q8TPU4) (Q8TSX5: subunit MacRFCS1, Q8TUC8: subunit MacRFCS2, Q8TPU4: subunit MacRFCL) [Chen 2005]
Natural substrates and products in Methanosarcina acetivorans DSM 2834: ATP + H2O -> ADP + phosphate [Chen 2005]
Substrates and products in Methanosarcina acetivorans DSM 2834: ATP + H2O -> ADP + phosphate (the clamp loader complex reconstituted from the three subunits MacRFCS1, MacRFCS2, and MacRFCL stimulates DNA synthesis by a cognate DNA polymerase in the presence of its sliding clamp. Mac-RFCS1 is critical to the clamp loading activity of the Methanosarcina acetivorans clamp loader) [Chen 2005]

Protein in Pyrococcus furiosus: studied in [Miyata 2005]
Crystal structure in Pyrococcus furiosus: electron microscopic structure of an archaeal RFC–(proliferating cell nuclear antigen)–DNA complex at 12 A resolution [Miyata 2005]

Protein in Thermococcus kodakarensis KW128: studied in [Pan 2013]
Natural substrates and products in Thermococcus kodakarensis KW128: ATP + H2O -> ADP + phosphate [Pan 2013]

References:
[Seybert 2006] Seybert, A.; Singleton, M.R.; Cook, N.; Hall, D.R.; Wigley, D.B. Communication between subunits within an archaeal clamp-loader complex (2006), EMBO J., 25, 2209-2218.
[Chen 2009] Chen, Y.H.; Lin, Y.; Yoshinaga, A.; Chhotani, B.; Lorenzini, J.L.; Crofts, A.A.; Mei, S.; Mackie, R.I.; Ishino, Y.; Cann, I.K. Molecular analyses of a three-subunit euryarchaeal clamp loader complex from Methanosarcina acetivorans (2009), J. Bacteriol., 191, 6539-6549.
[Chen 2005] Chen, Y.H.; Kocherginskaya, S.A.; Lin, Y.; Sriratana, B.; Lagunas, A.M.; Robbins, J.B.; Mackie, R.I.; Cann, I.K. Biochemical and mutational analyses of a unique clamp loader complex in the archaeon Methanosarcina acetivorans (2005), J. Biol. Chem., 280, 41852-41863.
[Pisani 2000] Pisani, F.M.; De Felice, M.; Carpentieri, F.; Rossi, M. Biochemical characterization of a clamp-loader complex homologous to eukaryotic replication factor C from the hyperthermophilic archaeon Sulfolobus solfataricus (2000), J. Mol. Biol., 301, 61-73.
[Miyata 2005] Miyata, T.; Suzuki, H.; Oyama, T.; Mayanagi, K.; Ishino, Y.; Morikawa, K. Open clamp structure in the clamp-loading complex visualized by electron microscopic image analysis (2005), Proc. Natl. Acad. Sci. USA, 102, 13795-13800.
[Xing 2014] Xing, X.; Zhang, L.; Guo, L.; She, Q.; Huang, L. Sulfolobus replication factor C stimulates the activity of DNA polymerase B1 (2014), J. Bacteriol., 196, 2367-2375.
[Pan 2013] Pan, M.; Santangelo, T.J.; Cubonova, L.; Li, Z.; Metangmo, H.; Ladner, J.; Hurwitz, J.; Reeve, J.N.; Kelman, Z. Thermococcus kodakarensis has two functional PCNA homologs but only one is required for viability (2013), Extremophiles, 17, 453-461.